cdp diacylglycerol (C16:0, C19:0) (cpd15935) in ModelSEED biochemistry

formula C47H85N3O15P2, charge -2, mass 993.0

BiGG cdpc16c19g

Formed in:
- CTP + 1,2-sn-glycerol 3-phosphate <=> PPi + cdp diacylglycerol (C16:0, C19:0) (rxn10679)
- CTP + 1-2-sn-glycerol-3-phosphate-C16-C19 <=> PPi + cdp diacylglycerol (C16:0, C19:0) (rxn13447)
Consumed in:
- L-Inositol + cdp diacylglycerol (C16:0, C19:0) <=> CMP + H+ + phosphatidyl 1D myo inositol (C16:0, C19:0) (rxn10672)
- Glycerol-3-phosphate + cdp diacylglycerol (C16:0, C19:0) <=> CMP + Phosphatidylglycerophosphate (hexadecanoyl, tuberculostearoyl, C16:0, C19:0) (rxn10694)
- H2O + cdp diacylglycerol (C16:0, C19:0) <=> CMP + H+ + 1,2-sn-glycerol 3-phosphate (rxn10713)
- H2O + cdp diacylglycerol (C16:0, C19:0) <=> CMP + H+ + 1-2-sn-glycerol-3-phosphate-C16-C19 (rxn13430)